Protein: CAMK2D (calcium/calmodulin dependent protein kinase II delta)
Species: Homo sapiens
Database: PhosphoSitePlus regulatory sites
Protein type: EC 2.7.11.17; KINASE; Kinase, protein; Protein kinase, CAMK; Protein kinase, Ser/Thr (non-receptor)
UniProt: Q13557

Modified sites with a known effect (5):
- T287 phosphorylation: SMMHRQEtVDCLKKF | function: molecular association, regulation; intracellular localization; enzymatic activity, induced | protein binding: Calmodulin (induced); RNF8 (induced) | PMID 19884317; 34371035; 37468549
- T306 phosphorylation: KLKGAILtTMLATRN | function: enzymatic activity, inhibited | PMID 34391760
- S332 phosphorylation: DGVKKRKsSSSVQMM | function: intracellular localization; enzymatic activity, inhibited | process: cytoskeletal reorganization | note: CaMKIID3, S332A significantly increased BDNF protein expression, nuclear localization, neurite extension, and survival. | PMID 26163515
- T336 phosphorylation: ESTESSNtTIEDEDV | function: enzymatic activity, altered | PMID 34391760
- T337 phosphorylation: STESSNTtIEDEDVK | function: enzymatic activity, altered | PMID 34391760
